Compound: alpha-D-Xylose 1-phosphate
KEGG compound C03737

[Properties]
  Formula: C5H11O8P
  Exact mass: 230.0192
  Mol weight: 230.11

[Reactions]
  UTP + alpha-D-Xylose 1-phosphate <=> Diphosphate + UDP-D-xylose (R01471, EC 2.7.7.11, 2.7.7.64)

[Pathways]
  Amino sugar and nucleotide sugar metabolism (map00520)
  Metabolic pathways (map01100)

[Cross-references]
  PubChem: 6500
  ChEBI: 15902
  PDB-CCD: X1P[PDBj]
  J-GLOBAL: J923.251F
